TBX6 (Homo sapiens): relations recorded in Comparative Toxicogenomics Database
This database curates links between chemicals and genes. Its gene-to-gene pairs are inferred by rule, often only because both genes are linked to the same chemical, so the cited papers may not show a direct effect.

TBX6 has its expression controlled by PPARA [PMID 19710929].
TBX6 is affected by 17beta-estradiol [PMID 31614463]; 2,4-di-tert-butylphenol [PMID 36682590]; CHIR 99021 [PMID 31711903, 36682590]; Lactic Acid [PMID 30851411]; Resveratrol [PMID 23557933]; S-(1,2-dichlorovinyl)-L-cysteine [PMID 35811015]; all-trans-retinoic acid [PMID 31600526, 31711903, 34742744]; benzo[a]pyrene [PMID 27901495]; butanal [PMID 26079696]; cadmium dichloride [PMID 26472689]; dexamethasone [PMID 34742744]; dolutegravir [PMID 34515794]; folic acid [PMID 25629700, 34742744]; lipopolysaccharide [PMID 35811015]; niclosamide [PMID 36318118]; pirinixic acid [PMID 19710929]; valproic acid [PMID 34742744].